Target: discoidin domain receptor tyrosine kinase 1
Class: catalytic receptor
Family: Type XVI RTKs: DDR (collagen receptor) family
Genes: human DDR1; mouse Ddr1; rat Ddr1

Ligands:
1. Approved drug: imatinib (inhibitor, inhibition; pIC50 6.5; human; PMID 23899692)
2. Approved drug: nilotinib (inhibitor, inhibition; pIC50 7.4; human; PMID 23899692)
3. mAb 3E3 [PMID: 22483115] (antibody, inhibition; human; PMID 22483115)
4. mAb PRTH-101 (antibody, inhibition, selective; pKd 9.4; human; PMID 37328286)
5. CHMFL-KIT-64 (inhibitor, inhibition; pIC50 6.9; human; PMID 31250638)
6. DDR-IN-1 (inhibitor, inhibition, selective; pIC50 7.0; human; PMID 23899692)
7. DDR1 inhibitor 7rh (inhibitor, inhibition, selective; pIC50 8.2; human; PMID 23521020)
8. DDR1/2 inhibitor 5n (inhibitor, inhibition; pIC50 8.0; human; PMID 30075624)
9. DDR1/2 inhibitor 5n (inhibitor, inhibition; pKd 8.1; human; PMID 30075624)
10. NVP-BHG712 isomer (inhibitor, inhibition; pKd 7.1; human; PMID 29928781)
11. RIPK1 inhibitor 22b (inhibitor, inhibition; pIC50 7.5; human; PMID 30480444)
12. compound 1 [PMID: 31477924] (inhibitor, inhibition; pIC50 8.0; human; PMID 31477924)
13. compound 4 [PMID: 26191369] (inhibitor, inhibition; pIC50 8.5; human; PMID 26191369)
14. compound 6j [PMID: 27219676] (inhibitor, inhibition, selective; pKd 8.3; human; PMID 27219676)
15. compound 6j [PMID: 27219676] (inhibitor, inhibition, selective; pIC50 8.0; human; PMID 27219676)
16. compound 7k [PMID: 23521020] (inhibitor, inhibition; pIC50 8.6; human; PMID 23521020)
17. merestinib (inhibitor, inhibition; pKd 9.0; human; PMID 23275061)
18. naporafenib (inhibitor, inhibition; pKd 8.7; human; PMID 31059256)